Pathway figure: Alcohol’s effects on fibrogenic pathways in hepatic stellate cells (HSCs)
Paper: The Role of Innate Immunity in Alcoholic Liver Disease. Laura E. Nagy. Alcohol Res. 2015;37(2):237-250. PMC4590620, Figure 4
Possible Homo sapiens genes, matched automatically to the figure's text: LBP, CD14, TLR4, BAMBI

Caption: Alcohol’s effects on fibrogenic pathways in hepatic stellate cells (HSCs). HSCs are quiescent liver cells that, on stimulation by pro-inflammatory proteins and other agents, differentiate into myofibroblasts to repair damaged tissues. Excessive alcohol consumption increases the permeability of the gastrointestinal (GI) tract, exposing HSCs to endotoxin (i.e., lipopolysaccharide [LPS]). LPS is bound by LPS-binding protein (LBP), enabling engagement with Toll-like receptor 4 (TLR 4) and activating the myeloid differentiation primary response (MyD88)-dependent pathway. MyD88 signaling decreases expression of BMP and activin membrane–bound inhibitor (BAMBI), a pseudoreceptor that suppresses responses to transforming growth factor β (TGF-β; secreted by activated Kupffer cells). Thus, alcohol-induced TLR4–MyD88 signaling increases the HSCs’ responsiveness to TGF-β. microRNA 29 (miR-29) inhibits the production of extracellular matrix (ECM), and its downregulation by MyD88 signaling therefore increases ECM deposition. TLR4–MyD88 signaling in HSCs—along with complement 5a and exposure to the alcohol-breakdown product acetaldehyde and platelet-derived growth factor (PDGF) and tumor necrosis factor α (TNFα) secreted from activated Kupffer cells—upregulates the expression of various chemokines (i.e., monocyte chemotactic protein [MCP-1], macrophage inflammatory protein 1 [MIP-1], and regulated on activation, normal T cell expressed and secreted [RANTES]). These chemokines recruit macrophages (i.e., Kupffer cells and scar-associated macrophages) and other immune cells to the site where HSCs reside (i.e., the liver perisinusoidal space or space of Disse). These signals spur the differentiation of HSCs into myelofibroblasts that produce and secrete ECM, leading to liver fibrosis. In addition, Kupffer cell–produced ROS inhibit activities of metalloproteinases, which normally degrade ECM and thus inhibit fibrosis.NOTES: C5aR = C5a receptor; CD14 = cluster of differentiation 14 protein; MD-2 = myeloid differentiation 2 protein; TNFαR = TNFα receptor.
